Pathway figure: Critical and Diverse Roles of CD4–CD8– Double Negative T Cells in Nonalcoholic Fatty Liver Disease
Paper: The Critical and Diverse Roles of CD4–CD8– Double Negative T Cells in Nonalcoholic Fatty Liver Disease. Changying Li, et al. Cell Mol Gastroenterol Hepatol. 2022;13(6):1805-1827. PMC9059101, F11
Automatic matches of the figure's words to Homo sapiens gene names (unchecked): CD36, GZMB, CD4, IL17A

Caption: Intrinsic mechanisms of AA and ADA regulation on TCRαβ+ and TCRγδ+ DNT cells during NAFLD development. AA and ADA induced apoptosis of TCRαβ+ DNT cells and decreased their immunosuppressive function, which were mainly associated with the AKT signaling pathway during NAFLD development. AA also facilitated IL17A secretion by TCRγδ+ DNT cells, which was mainly associated with the NF-κB signaling pathway.
